Reaction: H2O + Dhurrin <-> D-Glucose + 4-Hydroxymandelonitrile (SABIO-RK)

Oryza sativa: beta-glucosidase (EC 3.2.1.21), BGLU7 (Q75I93). Source: Beta-glucosidase, exo-beta-glucanase and pyridoxine transglucosylase activities of rice BGlu1 (PMID 14692878).
  H2O + Dhurrin => 4-Hydroxymandelonitrile + D-Glucose; rate law Michaelis-Menten; recombinant; pH 5, 30 °C; kcat/Km(Dhurrin) 90 ± 4 M^-1 s^-1, Km(Dhurrin) 0.00062 ± 0.0001 M, kcat 0.06 ± 0.006 s^-1